Pathway: N-acetylmuramate degradation
Organism: Escherichia coli (strain K12 / DH10B)

Class: Amino-sugar metabolism

Member: N-acetylmuramic acid 6-phosphate etherase, gene murQ (ECDH10B_2593), UniProt B1XA99, EC 4.2.1.126
  N-acetyl-D-muramate 6-phosphate + H2O = N-acetyl-D-glucosamine 6-phosphate + (R)-lactate [RHEA:26410]
  Function: Specifically catalyzes the cleavage of the D-lactyl ether substituent of MurNAc 6-phosphate, producing GlcNAc 6-phosphate and D-lactate. Together with AnmK, is also required for the utilization of anhydro-N-acetylmuramic acid (anhMurNAc) either imported from the medium or derived from its own cell wall murein, and thus plays a role in cell wall recycling.
  Evidence for the pathway: by sequence model
Regulator: HTH-type transcriptional regulator MurR, gene murR (ECDH10B_2592), UniProt B1XA98
  Function: Represses the expression of the murPQ operon involved in the uptake and degradation of N-acetylmuramic acid (MurNAc). Binds to two adjacent inverted repeats within the operator region. MurNAc 6-phosphate, the substrate of MurQ, is the specific inducer that weakens binding of MurR to the operator.
